Pathway figure: Lipid metabolism in ferroptosis and ferroptosis-based cancer therapy
Paper: Lipid metabolism in ferroptosis and ferroptosis-based cancer therapy. Yonghao Sun, et al. Front Oncol. 2022;12:941618. PMC9376317, F2
Automatic matches of the figure's words to Mus musculus gene names (unchecked): Gpx4, Ascl4, Trf

Caption: Mechanisms by which some treatments affect ferroptosis and tumors. Radiation therapy can generate ROS, induce lipid peroxidation, upregulate ASCL4, promote PUFA synthesis, provide a substrate for lipid peroxidation, deplete GSH and affect GPX4 to affect ferroptosis. IFN-γ in immunotherapy can affect system Xc-, which further affects ferroptosis through the GPX4 pathway. PD-L1 can directly inhibit tumors. Nanotherapy can deliver iron and chemotherapeutic drugs to cells to achieve better therapeutic effects. The impact of the immune microenvironment on ferroptosis and tumors cannot be ignored.
